A KEGG ortholog group

Pathways
* MAPK signaling pathway (map04010)
* Ras signaling pathway (map04014)
* Pathways in cancer (map05200)

Name of this ortholog: RAS guanyl-releasing protein 4
KEGG ortholog K12363
Symbol: RASGRP4

Genes in model organisms
* Homo sapiens (human): RASGRP4
* Mus musculus (house mouse): Rasgrp4
* Rattus norvegicus (rat): Rasgrp4

Cross-references
* GO: 0005085

References
* Reuther GW et al. RasGRP4 is a novel Ras activator isolated from acute myeloid leukemia. J Biol Chem 277:30508-14 (2002) doi:10.1074/jbc.M111330200
* Stone JC. Regulation and Function of the RasGRP Family of Ras Activators in Blood Cells. Genes Cancer 2:320-34 (2011) doi:10.1177/1947601911408082
